One subsystem of Parageobacillus thermoglucosidasius NCIMB 11955 genome-scale model (BioModels BIOMD0000001084), a genome-scale metabolic model of Parageobacillus thermoglucosidasius: 1 reaction and 1 gene.

1. Tryptophan synthase (indoleglycerol phosphate), EC 4.1.2.8, 4.2.1.20
   Indoleglycerol => Glyceraldehyde 3-phosphate + Indole  (cytosol)
   Genes: RTMO05983

Subsystem: 00402 - Benzoxazinoid biosynthesis